Pathway figure: Schematic diagram showing metabolic fates of orally administered NR in vivo
Paper: BST1 regulates nicotinamide riboside metabolism via its glycohydrolase and base-exchange activities. Keisuke Yaku, et al. Nat Commun. 2021;12:6767. PMC8604996, F10

Caption: Part of orally administered NR is directly absorbed from the small intestine. Orally administered NR is also degraded to NAM by BST1 in the small intestine. NAM derived from NR is further metabolized to NA by gut microbiota in the large intestine. Then, NA absorbed from the large intestine is used for the generation of NAD+ in the liver via the Preiss–Handler pathway. However, the base-exchange reaction for NR and NAR may function as a backup route when Preiss–Handler pathway is impaired.
